MNXR102114: O antigen polymerase 11 periplasm

Reaction: Undecaprenyl-diphosphate-galactose-rhamnose-mannose-abequose (MNXM1094367) + Undecaprenyl-diphosphate-O-antigene-11x (MNXM148538) = undecaprenyl diphosphate (MNXM1364680) + Undecaprenyl-diphosphate-O-antigene-12x (MNXM148539)
Not balanced or not checked.
Compounds:
- Undecaprenyl-diphosphate-galactose-rhamnose-mannose-abequose (MNXM1094367; biggM:udcdpgalrmnmanabe)
- Undecaprenyl-diphosphate-O-antigene-11x (MNXM148538; biggM:udcdp11Oag)
- undecaprenyl diphosphate (MNXM1364680; chebi:53042), C55H92O7P2, charge 0, SMILES CC(C)=CCCC(C)=CCCC(C)=CCCC(C)=CCCC(C)=CCCC(C)=CCCC(C)=CCCC(C)=CCCC(C)=CCCC(C)=CCCC(C)=CCOP(=O)(O)OP(=O)(O)O
- Undecaprenyl-diphosphate-O-antigene-12x (MNXM148539; biggM:udcdp12Oag)

The same reaction in each source database:
- BiGG OAP11pp (O antigen polymerase 11 periplasm): H+ + Undecaprenyl diphosphate + Undecaprenyl-diphosphate-O-antigene-12x = Undecaprenyl-diphosphate-galactose-rhamnose-mannose-abequose + Undecaprenyl-diphosphate-O-antigene-11x
